Organism: Vibrio vulnificus (strain YJ016)

Sub-pathway: succinate from succinyl-CoA (ligase route)
Step 1 of 1: Succinate--CoA ligase [ADP-forming] subunit beta, gene sucC (VV1034), UniProt Q7MMN3, EC 6.2.1.5
  succinyl-CoA + ADP + phosphate => succinate + ATP + CoA [RHEA:17661]
  succinyl-CoA + GDP + phosphate => GTP + succinate + CoA [RHEA:22120]
  Cofactors: Mg(2+)
  Evidence for the pathway: by sequence model

Pathway: tricarboxylic acid cycle (carbohydrate metabolism) in Vibrio vulnificus (strain YJ016).
